MTDH (Homo sapiens): relations recorded in Comparative Toxicogenomics Database
Gene-to-gene relations here were derived automatically, often by joining two papers through a shared chemical. They need not mean that one gene acts on the other.

MTDH has its expression controlled by NOG [PMID 27188386].
MTDH has its state changed by ABCB1 [PMID 25728017, 28903495]; ALAD [PMID 16341691, 19515364, 20510440, 28903495, 30025905, 30081045]; ALDH2 [PMID 28212632, 28903495]; BACH1 [PMID 28903495, 36096218]; GCLM [PMID 25728017, 28903495]; GSTT1 [PMID 25728017, 28903495]; HECTD4 [PMID 28212632, 28903495]; MT2A [PMID 22005883, 28903495]; MYL2 [PMID 28212632, 28903495]; SLC11A2 [PMID 25483413, 28903495]; SLC4A7 [PMID 17687451, 28903495]; STIM1 [PMID 24953315, 28903495]; TRPC1 [PMID 24953315, 28903495]; VDR [PMID 19515364, 20692022, 23433214, 28903495].
MTDH is affected by 2-methylcholine [PMID 21179406]; 4,4'-sulfonyldiphenol [PMID 31945527]; Bisphenol B [PMID 34186270]; Cuprizon [PMID 34122009]; FR900359 [PMID 37730182]; N(alpha)-methyl-L-tryptophan [PMID 31054353]; aflatoxin B1 [PMID 27153756]; aristolochic acid A [PMID 33212167]; benzatropine [PMID 34122009]; benzo[a]pyrene diol epoxide I [PMID 19150397, 26238291]; bisphenol A [PMID 34186270]; cadmium dichloride [PMID 22041583]; caffeine [PMID 35688186]; cannabidiol [PMID 34122009]; carbamazepine [PMID 25979313]; cidofovir anhydrous [PMID 25596134]; cisplatin [PMID 25596134]; clodronic acid [PMID 25596134]; clozapine [PMID 34122009]; copper(II) sulfate [PMID 19549813]; coumarin [PMID 35688186]; cyclosporin A [PMID 20106945, 21632981, 25562108, 25596134, 27989131]; dibenzo[a,l]pyrene [PMID 31255691]; dioxygen [PMID 25596134]; dorsomorphin [PMID 27188386].
MTDH is affected by ethyl methanesulfonate [PMID 23649840]; formaldehyde [PMID 23649840]; hexadecanoic acid [PMID 28073184]; ifosfamide [PMID 25596134]; ivermectin [PMID 32959892]; lead(0) [PMID 19921347, 28903495]; methyl methanesulfonate [PMID 23649840]; paracetamol [PMID 21420995]; phenylmercury acetate [PMID 26272509, 27188386]; ribonucleotide; sunitinib [PMID 31533062]; trichostatin A [PMID 24935251, 26272509, 27188386]; tunicamycin [PMID 29453283]; valproic acid [PMID 23179753, 25979313, 26272509, 27188386].